Reaction: GDP-L-fucose:NADP+ 4-oxidoreductase (3,5-epimerizing)
KEGG reaction R05692

## Equation
GDP-L-fucose + NADP+ <=> GDP-4-dehydro-6-deoxy-D-mannose + NADPH + H+

## Compounds
  NADPH (C00005, C21H30N7O17P3)
  NADP+ (C00006, C21H29N7O17P3)
  H+ (C00080, H)
  GDP-L-fucose (C00325, C16H25N5O15P2)
  GDP-4-dehydro-6-deoxy-D-mannose (C01222, C16H23N5O15P2)

## Substrate-product pairs
  NADPH / NADP+ (RC00001)
  GDP-L-fucose / GDP-4-dehydro-6-deoxy-D-mannose (RC01014)

## Pathways
  Fructose and mannose metabolism (map00051)
  Amino sugar and nucleotide sugar metabolism (map00520)
  Biosynthesis of various nucleotide sugars (map00541)
  Metabolic pathways (map01100)
  Biosynthesis of nucleotide sugars (map01250)

## Enzymes
  GDP-L-fucose synthase (EC 1.1.1.271)

## Orthologs
  GDP-L-fucose synthase (TSTA3, fcl, K02377): human GFUS; Arabidopsis GER2, GER1; E. coli fcl

## Comment
  two-step reaction (see R07059+R07060), bifunctional enzyme

## Cross-references
  RHEA: 18888
